LRSAM1
Organism: Homo sapiens
Identifier: Q6UWE0
Protein name: E3 ubiquitin-protein ligase LRSAM1

Regulation collected from pathway and interaction resources:
BIRC6+RPS27A complex activates LRSAM1 [SIGNOR; PMID 34199813]
BIRC6+UBA52 complex activates LRSAM1 [SIGNOR; PMID 34199813]
BIRC6+UBB complex activates LRSAM1 [SIGNOR; PMID 34199813]
BIRC6+UBC complex activates LRSAM1 [SIGNOR; PMID 34199813]
GSK3A (Glycogen synthase kinase-3 alpha) acts on LRSAM1 [HPRD, PhosphoPoint; PMID 14635195]
RPS27A+UBE2A complex activates LRSAM1 [SIGNOR; PMID 34199813]
RPS27A+UBE2B complex activates LRSAM1 [SIGNOR; PMID 34199813]
RPS27A+UBE2C complex activates LRSAM1 [SIGNOR; PMID 34199813]
RPS27A+UBE2D1 complex activates LRSAM1 [SIGNOR; PMID 34199813]
RPS27A+UBE2D2 complex activates LRSAM1 [SIGNOR; PMID 34199813]
RPS27A+UBE2D3 complex activates LRSAM1 [SIGNOR; PMID 34199813]
RPS27A+UBE2D4 complex activates LRSAM1 [SIGNOR; PMID 34199813]
RPS27A+UBE2E1 complex activates LRSAM1 [SIGNOR; PMID 34199813]
RPS27A+UBE2E2 complex activates LRSAM1 [SIGNOR; PMID 34199813]
RPS27A+UBE2E3 complex activates LRSAM1 [SIGNOR; PMID 34199813]
RPS27A+UBE2G1 complex activates LRSAM1 [SIGNOR; PMID 34199813]
RPS27A+UBE2G2 complex activates LRSAM1 [SIGNOR; PMID 34199813]
RPS27A+UBE2H complex activates LRSAM1 [SIGNOR; PMID 34199813]
RPS27A+UBE2I complex activates LRSAM1 [SIGNOR; PMID 34199813]
RPS27A+UBE2J1 complex activates LRSAM1 [SIGNOR; PMID 34199813]
RPS27A+UBE2J2 complex activates LRSAM1 [SIGNOR; PMID 34199813]
RPS27A+UBE2K complex activates LRSAM1 [SIGNOR; PMID 34199813]
RPS27A+UBE2L3 complex activates LRSAM1 [SIGNOR; PMID 34199813]
RPS27A+UBE2L5 complex activates LRSAM1 [SIGNOR; PMID 34199813]
RPS27A+UBE2L6 complex activates LRSAM1 [SIGNOR; PMID 34199813]
RPS27A+UBE2M complex activates LRSAM1 [SIGNOR; PMID 34199813]
RPS27A+UBE2N complex activates LRSAM1 [SIGNOR; PMID 34199813]
RPS27A+UBE2NL complex activates LRSAM1 [SIGNOR; PMID 34199813]
RPS27A+UBE2Q1 complex activates LRSAM1 [SIGNOR; PMID 34199813]
RPS27A+UBE2Q2 complex activates LRSAM1 [SIGNOR; PMID 34199813]
RPS27A+UBE2R2 complex activates LRSAM1 [SIGNOR; PMID 34199813]
RPS27A+UBE2S complex activates LRSAM1 [SIGNOR; PMID 34199813]
RPS27A+UBE2T complex activates LRSAM1 [SIGNOR; PMID 34199813]
RPS27A+UBE2U complex activates LRSAM1 [SIGNOR; PMID 34199813]
RPS27A+UBE2V1 complex activates LRSAM1 [SIGNOR; PMID 34199813]
RPS27A+UBE2V2 complex activates LRSAM1 [SIGNOR; PMID 34199813]
RPS27A+UBE2W complex activates LRSAM1 [SIGNOR; PMID 34199813]
RPS27A+UBE2Z complex activates LRSAM1 [SIGNOR; PMID 34199813]
UBA52+UBE2A complex activates LRSAM1 [SIGNOR; PMID 34199813]
UBA52+UBE2B complex activates LRSAM1 [SIGNOR; PMID 34199813]
UBA52+UBE2C complex activates LRSAM1 [SIGNOR; PMID 34199813]
UBA52+UBE2D1 complex activates LRSAM1 [SIGNOR; PMID 34199813]
UBA52+UBE2D2 complex activates LRSAM1 [SIGNOR; PMID 34199813]
UBA52+UBE2D3 complex activates LRSAM1 [SIGNOR; PMID 34199813]
UBA52+UBE2D4 complex activates LRSAM1 [SIGNOR; PMID 34199813]
UBA52+UBE2E1 complex activates LRSAM1 [SIGNOR; PMID 34199813]
UBA52+UBE2E2 complex activates LRSAM1 [SIGNOR; PMID 34199813]
UBA52+UBE2E3 complex activates LRSAM1 [SIGNOR; PMID 34199813]
UBA52+UBE2G1 complex activates LRSAM1 [SIGNOR; PMID 34199813]
UBA52+UBE2G2 complex activates LRSAM1 [SIGNOR; PMID 34199813]
UBA52+UBE2H complex activates LRSAM1 [SIGNOR; PMID 34199813]
UBA52+UBE2I complex activates LRSAM1 [SIGNOR; PMID 34199813]
UBA52+UBE2J1 complex activates LRSAM1 [SIGNOR; PMID 34199813]
UBA52+UBE2J2 complex activates LRSAM1 [SIGNOR; PMID 34199813]
UBA52+UBE2K complex activates LRSAM1 [SIGNOR; PMID 34199813]
UBA52+UBE2L3 complex activates LRSAM1 [SIGNOR; PMID 34199813]
UBA52+UBE2L5 complex activates LRSAM1 [SIGNOR; PMID 34199813]
UBA52+UBE2L6 complex activates LRSAM1 [SIGNOR; PMID 34199813]
UBA52+UBE2M complex activates LRSAM1 [SIGNOR; PMID 34199813]
UBA52+UBE2N complex activates LRSAM1 [SIGNOR; PMID 34199813]
UBA52+UBE2NL complex activates LRSAM1 [SIGNOR; PMID 34199813]
UBA52+UBE2Q1 complex activates LRSAM1 [SIGNOR; PMID 34199813]
UBA52+UBE2Q2 complex activates LRSAM1 [SIGNOR; PMID 34199813]
UBA52+UBE2R2 complex activates LRSAM1 [SIGNOR; PMID 34199813]
UBA52+UBE2S complex activates LRSAM1 [SIGNOR; PMID 34199813]
UBA52+UBE2T complex activates LRSAM1 [SIGNOR; PMID 34199813]
UBA52+UBE2U complex activates LRSAM1 [SIGNOR; PMID 34199813]
UBA52+UBE2V1 complex activates LRSAM1 [SIGNOR; PMID 34199813]
UBA52+UBE2V2 complex activates LRSAM1 [SIGNOR; PMID 34199813]
UBA52+UBE2W complex activates LRSAM1 [SIGNOR; PMID 34199813]
UBA52+UBE2Z complex activates LRSAM1 [SIGNOR; PMID 34199813]
UBB+UBE2A complex activates LRSAM1 [SIGNOR; PMID 34199813]
UBB+UBE2B complex activates LRSAM1 [SIGNOR; PMID 34199813]
UBB+UBE2C complex activates LRSAM1 [SIGNOR; PMID 34199813]
UBB+UBE2D1 complex activates LRSAM1 [SIGNOR; PMID 34199813]
UBB+UBE2D2 complex activates LRSAM1 [SIGNOR; PMID 34199813]
UBB+UBE2D3 complex activates LRSAM1 [SIGNOR; PMID 34199813]
UBB+UBE2D4 complex activates LRSAM1 [SIGNOR; PMID 34199813]
UBB+UBE2E1 complex activates LRSAM1 [SIGNOR; PMID 34199813]
UBB+UBE2E2 complex activates LRSAM1 [SIGNOR; PMID 34199813]
UBB+UBE2E3 complex activates LRSAM1 [SIGNOR; PMID 34199813]
UBB+UBE2G1 complex activates LRSAM1 [SIGNOR; PMID 34199813]
UBB+UBE2G2 complex activates LRSAM1 [SIGNOR; PMID 34199813]
UBB+UBE2H complex activates LRSAM1 [SIGNOR; PMID 34199813]
UBB+UBE2I complex activates LRSAM1 [SIGNOR; PMID 34199813]
UBB+UBE2J1 complex activates LRSAM1 [SIGNOR; PMID 34199813]
UBB+UBE2J2 complex activates LRSAM1 [SIGNOR; PMID 34199813]
UBB+UBE2K complex activates LRSAM1 [SIGNOR; PMID 34199813]
UBB+UBE2L3 complex activates LRSAM1 [SIGNOR; PMID 34199813]
UBB+UBE2L5 complex activates LRSAM1 [SIGNOR; PMID 34199813]
UBB+UBE2L6 complex activates LRSAM1 [SIGNOR; PMID 34199813]
UBB+UBE2M complex activates LRSAM1 [SIGNOR; PMID 34199813]
UBB+UBE2N complex activates LRSAM1 [SIGNOR; PMID 34199813]
UBB+UBE2NL complex activates LRSAM1 [SIGNOR; PMID 34199813]
UBB+UBE2Q1 complex activates LRSAM1 [SIGNOR; PMID 34199813]
UBB+UBE2Q2 complex activates LRSAM1 [SIGNOR; PMID 34199813]
UBB+UBE2R2 complex activates LRSAM1 [SIGNOR; PMID 34199813]
UBB+UBE2S complex activates LRSAM1 [SIGNOR; PMID 34199813]
UBB+UBE2T complex activates LRSAM1 [SIGNOR; PMID 34199813]
UBB+UBE2U complex activates LRSAM1 [SIGNOR; PMID 34199813]
UBB+UBE2V1 complex activates LRSAM1 [SIGNOR; PMID 34199813]
UBB+UBE2V2 complex activates LRSAM1 [SIGNOR; PMID 34199813]
UBB+UBE2W complex activates LRSAM1 [SIGNOR; PMID 34199813]
UBB+UBE2Z complex activates LRSAM1 [SIGNOR; PMID 34199813]
UBC+UBE2A complex activates LRSAM1 [SIGNOR; PMID 34199813]
UBC+UBE2B complex activates LRSAM1 [SIGNOR; PMID 34199813]
UBC+UBE2C complex activates LRSAM1 [SIGNOR; PMID 34199813]
UBC+UBE2D1 complex activates LRSAM1 [SIGNOR; PMID 34199813]
UBC+UBE2D2 complex activates LRSAM1 [SIGNOR; PMID 34199813]
UBC+UBE2D3 complex activates LRSAM1 [SIGNOR; PMID 34199813]
UBC+UBE2D4 complex activates LRSAM1 [SIGNOR; PMID 34199813]
UBC+UBE2E1 complex activates LRSAM1 [SIGNOR; PMID 34199813]
UBC+UBE2E2 complex activates LRSAM1 [SIGNOR; PMID 34199813]
UBC+UBE2E3 complex activates LRSAM1 [SIGNOR; PMID 34199813]
UBC+UBE2G1 complex activates LRSAM1 [SIGNOR; PMID 34199813]
UBC+UBE2G2 complex activates LRSAM1 [SIGNOR; PMID 34199813]
UBC+UBE2H complex activates LRSAM1 [SIGNOR; PMID 34199813]
UBC+UBE2I complex activates LRSAM1 [SIGNOR; PMID 34199813]
UBC+UBE2J1 complex activates LRSAM1 [SIGNOR; PMID 34199813]
UBC+UBE2J2 complex activates LRSAM1 [SIGNOR; PMID 34199813]
UBC+UBE2K complex activates LRSAM1 [SIGNOR; PMID 34199813]
UBC+UBE2L3 complex activates LRSAM1 [SIGNOR; PMID 34199813]
UBC+UBE2L5 complex activates LRSAM1 [SIGNOR; PMID 34199813]
UBC+UBE2L6 complex activates LRSAM1 [SIGNOR; PMID 34199813]
UBC+UBE2M complex activates LRSAM1 [SIGNOR; PMID 34199813]
UBC+UBE2N complex activates LRSAM1 [SIGNOR; PMID 34199813]
UBC+UBE2NL complex activates LRSAM1 [SIGNOR; PMID 34199813]
UBC+UBE2Q1 complex activates LRSAM1 [SIGNOR; PMID 34199813]
UBC+UBE2Q2 complex activates LRSAM1 [SIGNOR; PMID 34199813]
UBC+UBE2R2 complex activates LRSAM1 [SIGNOR; PMID 34199813]
UBC+UBE2S complex activates LRSAM1 [SIGNOR; PMID 34199813]
UBC+UBE2T complex activates LRSAM1 [SIGNOR; PMID 34199813]
UBC+UBE2U complex activates LRSAM1 [SIGNOR; PMID 34199813]
UBC+UBE2V1 complex activates LRSAM1 [SIGNOR; PMID 34199813]
UBC+UBE2V2 complex activates LRSAM1 [SIGNOR; PMID 34199813]
UBC+UBE2W complex activates LRSAM1 [SIGNOR; PMID 34199813]
UBC+UBE2Z complex activates LRSAM1 [SIGNOR; PMID 34199813]
Transcription factors without a cited paper, each regulates transcription of LRSAM1: E2F2 [HOCOMOCO, RegNetwork, TRED, DoRothEA confidence C]
Binding partners, no direction known: ATXN1 [HPRD, IntAct, SPIKE; PMID 16713569, 32814053]; GABARAPL2 [HPRD, SPIKE; PMID 16169070, 16713569]; GRIK5 [HPRD, SPIKE; PMID 16169070, 16713569]; KLC1 [HPRD, SPIKE; PMID 16169070, 16713569]; LRSAM1 [HINT, HPRD; PMID 15256501, 28335037, 16169070]; MGAT4B [HPRD, SPIKE; PMID 16169070, 16713569]; MUTYH [HPRD, SPIKE; PMID 16169070, 16713569]; MYL2 [HPRD, SPIKE; PMID 16169070, 16713569]; NINL [HPRD, SPIKE; PMID 16169070]; PHF23 [HINT, HPRD, Lit-BM-17, SPIKE; PMID 25484098, 16169070, 17145710]; RXRG [HPRD, SPIKE; PMID 16169070, 16713569]; TNFRSF10C [HPRD, SPIKE; PMID 16169070, 16713569]; UBE2D1 [HINT, Lit-BM-17, SPIKE; PMID 26811492, 28335037, 19549727]; UBE2N [HINT, IntAct, Lit-BM-17; PMID 25260751, 28335037, 19549727, 19690564]

Intercellular roles and location: intracellular